EC 1.4.1.9: leucine dehydrogenase

Reaction catalysed:
- L-leucine + NAD(+) + H2O = 4-methyl-2-oxopentanoate + NH4(+) + NADH + H(+)
Other names: LeuDH
Comments:
- Also acts on isoleucine, valine, norvaline and norleucine.
Class: Oxidoreductases (EC 1.-.-.-) > Acting on the CH-NH2 group of donors (EC 1.4.-.-) > With NAD(+) or NADP(+) as acceptor (EC 1.4.1.-)
Rhea reactions: L-leucine + NAD(+) + H2O = 4-methyl-2-oxopentanoate + NH4(+) + NADH + H(+) (RHEA:12220)
Pathways recorded on its proteins:
- Amino-acid degradation; L-leucine degradation; 4-methyl-2-oxopentanoate from L-leucine (dehydrogenase route) (6)

Swiss-Prot proteins (6 in 6 organisms):
- Bacillus cereus: ldh (P0A393)
- Bacillus cereus (strain ATCC 14579 / DSM 31 / CCUG 7414 / JCM 2152 / NBRC 15305 / NCIMB 9373 / NCTC 2599 / NRRL B-3711): ldh (P0A392)
- Bacillus licheniformis: ldh (Q53560)
- Bacillus subtilis (strain 168): yqiT (P54531)
- Geobacillus stearothermophilus (Bacillus stearothermophilus): ldh (P13154)
- Thermoactinomyces intermedius: ldh (Q60030)
